Pathway figure: Enriched signaling pathways with significant association with estrogen-relevant DEGs
Paper: Gender Differences of B Cell Signature in Healthy Subjects Underlie Disparities in Incidence and Course of SLE Related to Estrogen. Hongye Fan, et al. J Immunol Res. 2014;2014:814598. PMC3987971, F4

Caption: Enriched signaling pathways with significant association with estrogen-relevant DEGs. 116 estrogen-relevant DEGs were subjected to performing of the signaling pathway analysis based on KEGG databases. A group of 30 DEGs are found to be connected functionally, including LEF1, TNFRSF25, PDIA4, PXN, PTGDS, TNFRSF17, KLRC3, TNFSF8, PTGER2, CCR9, PCNA, UPP1, CD8B, CAV1, UNG, PPAP2B, CD2, LOC652346, IFNAR1, BRCA1, IL7R, PML, IL7, PPARA, CCL5, PCK2, CXCR3, DTX3L, RPS4Y1, and TLR7. Blue stars indicate that these 9 DEGs are highly related to the immunoreactions.
